Pyrimidine metabolism in Corynebacterium tuberculostearicum
Subsystem of Corynebacterium tuberculostearicum strain DSM 44922 (BioModels MODEL2407310001), a genome-scale metabolic model of Corynebacterium tuberculostearicum. It holds 38 reactions and 34 genes.
The model assigns no subsystems; reactions are grouped by the KEGG pathway of their KEGG reaction, so a group may be only a fragment of its pathway.

reaction | equation | compartment | EC | gene rule | PMID
CBPS: Carbamoyl-phosphate synthase (glutamine-hydrolysing) | 2 ATP + L-Glutamine + H2O + Bicarbonate => 2 ADP + Carbamoyl phosphate + L-Glutamate + 2 H+ + Phosphate | cytosol | 6.3.5.5 | WP_179386550.1 and WP_179387569.1 | -
ASPCT: Aspartate carbamoyltransferase | L-Aspartate + Carbamoyl phosphate => N-Carbamoyl-L-aspartate + H+ + Phosphate | cytosol | 2.1.3.2 | WP_179386552.1 | -
DHORTS: Dihydroorotase | (S)-Dihydroorotate + H2O <=> N-Carbamoyl-L-aspartate + H+ | cytosol | 3.5.2.3 | WP_179386551.1 | -
CYTK1: Cytidylate kinase (CMP) | ATP + CMP <=> ADP + CDP | cytosol | 2.7.4.14, 2.7.4.25 | WP_179386472.1 | -
NDPK3: Nucleoside-diphosphate kinase (ATP:CDP) | ATP + CDP <=> ADP + CTP | cytosol | 2.7.4.6 | WP_005324068.1 | -
DCTPD2: DCTP deaminase | CTP + H2O + H+ => Ammonium + UTP | cytosol | 3.5.4.13 | WP_005329405.1 | -
NDPK2: Nucleoside-diphosphate kinase (ATP:UDP) | ATP + UDP <=> ADP + UTP | cytosol | 2.7.4.6 | WP_005324068.1 | -
NTPP8: Nucleoside triphosphate pyrophosphorylase (utp) | H2O + UTP => H+ + Diphosphate + UMP | cytosol | 3.6.1.8, 3.6.1.9 | WP_179386278.1 or WP_179387458.1 | -
NTD2: 5'-nucleotidase (UMP) | H2O + UMP => Phosphate + Uridine | cytosol | 3.1.3.5 | WP_005324369.1 or WP_179387200.1 | -
URIH: Uridine hydrolase | H2O + Uridine => D-Ribose + Uracil | cytosol | 3.2.2.3 | WP_179387485.1 | -
UPPRT: Uracil phosphoribosyltransferase | 5-Phospho-alpha-D-ribose 1-diphosphate + Uracil => Diphosphate + UMP | cytosol | 2.4.2.9 | I6I74_RS07740 [WP_040424952_1] or WP_179386553.1 | -
UMPK: UMP kinase | ATP + UMP <=> ADP + UDP | cytosol | 2.7.4.14, 2.7.4.22, 2.7.4.4 | WP_179386472.1 and WP_179387575.1 | -
RNTR4: Ribonucleoside triphosphate reductase  UTP | Reduced thioredoxin + UTP => DUTP + H2O + Oxidized thioredoxin | cytosol | 1.17.4.2 | WP_150850436.1 | -
NDPK6: Nucleoside-diphosphate kinase (ATP:dUDP) | ATP + DUDP <=> ADP + DUTP | cytosol | 2.7.4.6 | WP_005324068.1 | -
DUTPDP: DUTP diphosphatase | DUTP + H2O => DUMP + H+ + Diphosphate | cytosol | 3.6.1.23 | WP_179386596.1 | -
NTD1: 5'-nucleotidase (dUMP) | DUMP + H2O => Deoxyuridine + Phosphate | cytosol | 3.1.3.5, 3.1.3.89 | WP_179387200.1 | -
TMDS: Thymidylate synthase | DUMP + 5,10-Methylenetetrahydrofolate => 7,8-Dihydrofolate + DTMP | cytosol | 2.1.1.45 | WP_179386214.1 | -
DTMPK: DTMP kinase | ATP + DTMP <=> ADP + DTDP | cytosol | 2.7.4.12, 2.7.4.13, 2.7.4.9 | WP_179387512.1 | -
NDPK4: Nucleoside-diphosphate kinase (ATP:dTDP) | ATP + DTDP <=> ADP + DTTP | cytosol | 2.7.4.6 | WP_005324068.1 | -
NTD5: 5'-nucleotidase (dTMP) | DTMP + H2O => Phosphate + Thymidine | cytosol | 3.1.3.35, 3.1.3.5, 3.1.3.89 | WP_179387200.1 | -
TMDK1: Thymidine kinase (ATP:thymidine) | ATP + Thymidine => ADP + DTMP + H+ | cytosol | 2.7.1.145, 2.7.1.21 | - | -
TMDS3: Thymidylate synthase (FAD dependent) | DUMP + H+ + 5,10-Methylenetetrahydrofolate + NADPH => DTMP + NADP+ + 5,6,7,8-Tetrahydrofolate | cytosol | 2.1.1.148 | WP_005325145.1 | -
TRDR: Thioredoxin reductase (NADPH) | H+ + NADPH + Oxidized thioredoxin => NADP+ + Reduced thioredoxin | cytosol | 1.6.4.5, 1.8.1.9 | WP_005325956.1 or I6I74_RS05175 [WP_005326021_1] or trxA [WP_179387170_1] | -
RNDR3: Ribonucleoside-diphosphate reductase (CDP) | CDP + Reduced thioredoxin => DCDP + H2O + Oxidized thioredoxin | cytosol | 1.17.4.1 | WP_005325956.1 or I6I74_RS05175 [WP_005326021_1] or WP_005327333.1 or (I6I74_RS02670 [WP_005324047_1] and WP_179386929.1) or (WP_179386927.1 and WP_179386929.1) | -
CYTK2: Cytidylate kinase (dCMP) | ATP + DCMP <=> ADP + DCDP | cytosol | 2.7.4.13, 2.7.4.14, 2.7.4.25 | WP_179386472.1 | -
NDPK7: Nucleoside-diphosphate kinase (ATP:dCDP) | ATP + DCDP <=> ADP + DCTP | cytosol | 2.7.4.6 | WP_005324068.1 | -
DCTPD: DCTP deaminase | DCTP + H2O + H+ => DUTP + Ammonium | cytosol | 3.5.4.13 | WP_005329405.1 | -
NTPP3: Nucleoside triphosphate pyrophosphorylase (dctp) | DCTP + H2O => DCMP + H+ + Diphosphate | cytosol | 3.6.1.12, 3.6.1.65, 3.6.1.9 | I6I74_RS05975 [WP_005323190_1] or WP_179386278.1 or WP_179386431.1 | -
RNDR4: Ribonucleoside-diphosphate reductase (UDP) | Reduced thioredoxin + UDP => DUDP + H2O + Oxidized thioredoxin | cytosol | 1.17.4.1 | I6I74_RS02670 [WP_005324047_1] or WP_005325956.1 or I6I74_RS05175 [WP_005326021_1] or WP_005327333.1 or (I6I74_RS02670 [WP_005324047_1] and WP_179386929.1) or (WP_179386927.1 and WP_179386929.1) | -
RNTR3: Ribonucleoside triphosphate reductase  CTP | CTP + Reduced thioredoxin => DCTP + H2O + Oxidized thioredoxin | cytosol | 1.17.4.2 | WP_150850436.1 | -
NTP5: Nucleoside-triphosphatase (CTP) | CTP + H2O => CDP + H+ + Phosphate | cytosol | 3.6.1.15, 3.6.1.5 | WP_005323955.1 or WP_179387521.1 | -
NTPP4: Nucleoside triphosphate pyrophosphorylase (ctp) | CTP + H2O => CMP + H+ + Diphosphate | cytosol | 3.6.1.65, 3.6.1.8, 3.6.1.9 | I6I74_RS05975 [WP_005323190_1] or WP_179386278.1 or WP_179386431.1 | -
MCSNAH: 5-Methylcytosine aminohydrolase | 5-Methylcytosine + H2O + H+ => Ammonium + Thymine | cytosol | 3.5.4.1 | WP_005323175.1 | -
NTD4: 5'-nucleotidase (CMP) | CMP + H2O => Cytidine + Phosphate | cytosol | 3.1.3.5, 3.1.3.91 | WP_005324369.1 | -
CYTDH: Cytidine hydrolase | Cytidine + H2O => Cytosine + D-Ribose | cytosol | 3.2.2.3, 3.2.2.8 | WP_179387485.1 | -
CSND: Cytosine deaminase | Cytosine + H2O + H+ => Ammonium + Uracil | cytosol | 3.5.4.1 | WP_005323175.1 | -
OMPDC: Orotidine-5'-phosphate decarboxylase | H+ + Orotidine 5'-phosphate => CO2 + UMP | cytosol | 4.1.1.23 | WP_179386549.1 | -
ORPT: Orotate phosphoribosyltransferase | Orotidine 5'-phosphate + Diphosphate <=> Orotate + 5-Phospho-alpha-D-ribose 1-diphosphate | cytosol | 2.4.2.10 | WP_005325539.1 | -

Genes: WP_179386552.1, WP_179386550.1, WP_179387569.1, WP_005323175.1, WP_179387485.1, WP_179386472.1, WP_005329405.1, WP_179386551.1, WP_179387512.1, WP_005324068.1, WP_179387200.1, WP_005324369.1, WP_005323955.1, WP_179387521.1, I6I74_RS05975, WP_179386278.1, WP_179386431.1, WP_179387458.1, WP_179386549.1, WP_005325539.1, WP_005325956.1, I6I74_RS05175, WP_005327333.1, I6I74_RS02670, WP_179386929.1, WP_179386927.1, WP_150850436.1, WP_179386214.1, WP_005325145.1, trxA, WP_179387575.1, I6I74_RS07740, WP_179386553.1, WP_179386596.1